# ZntR regulon

Organism: Vibrio vulnificus CMCP6
Source: RegPrecise 3
Regulator type: Transcription factor
Regulation mode: activator
Size: 1 genes in 1 operons
Method: comparative genomics reconstruction; positions are relative to the first gene's start codon

Regulated operons:
- zntA. Site: ACCTTGGAGCTGACTCTAAGGT at -59 (score 6.6). Genes: zntA (VV1_2063): Lead, cadmium, zinc and mercury transporting ATPase (EC 3.6.3.3) (EC 3.6.3.5).

Biological process: Zinc resistance
Effector: Zinc ion, (Zn2+)
Regulator family: MerR
Regulator locus tag: VV1_1229
Regulog: ZntR - Vibrionales
